EC 2.1.1.150: isoflavone 7-O-methyltransferase

Class: Transferases (EC 2.-.-.-) > Transferring one-carbon groups (EC 2.1.-.-) > Methyltransferases (EC 2.1.1.-)
Reaction catalysed:
- a 7-hydroxyisoflavone + S-adenosyl-L-methionine = a 7-methoxyisoflavone + S-adenosyl-L-homocysteine + H(+)
Rhea reactions: a 7-hydroxyisoflavone + S-adenosyl-L-methionine = a 7-methoxyisoflavone + S-adenosyl-L-homocysteine + H(+) (RHEA:17933)
Comments:
- The enzyme from alfalfa can methylate daidzein, genistein and 6,7,4'-trihydroxyisoflavone but not flavones or flavanones.
Pathways recorded on its proteins:
- Phytoalexin biosynthesis; medicarpin biosynthesis (3)

Swiss-Prot proteins (4 in 2 organisms):
- Glycyrrhiza echinata (Licorice): D7OMT (Q84KK5)
- Medicago sativa (Alfalfa): O22308, IOMT8 (O24529), O22309
